# Triosephosphate isomerase (triosephosphate isomerase (cytosolic), CTIMC, UniProt P48491)

Organism: Arabidopsis thaliana
EC: 5.3.1.1
Copies in the complex: 2

## Reactions catalysed
Dihydroxyacetone phosphate <=> D-Glyceraldehyde 3-phosphate
D-Glyceraldehyde 3-phosphate <=> Dihydroxyacetone phosphate
D-Glyceraldehyde 3-phosphate => Glycerone phosphate

## Function
Triosephosphate isomerase is an enzyme that catalyzes the interconversion of D-glyceraldehyde 3-phosphate and glycerone phosphate. In Arabidopis thaliana, there exists two isoenzymes: one in the cytosol (CTIMC) and one in the chloroplast (TIM).